MNXR194237: reaction in the MetaNetX namespace

Reaction: N-(9Z,12Z-octadecadienoyl)-glycine (MNXM1115089) + H(+) (MNXM1) + CoA (MNXM727276) = glycine (MNXM29) + (9Z,12Z)-octadecadienoyl-CoA (MNXM735506)
Mass and charge balanced.

The same reaction in each source database:
- Rhea 64260: (9Z,12Z)-octadecadienoyl-CoA + glycine = N-(9Z,12Z-octadecadienoyl)-glycine + CoA + H(+)
